Organism: Pectobacterium atrosepticum (strain SCRI 1043 / ATCC BAA-672) (Erwinia carotovora subsp. atroseptica)

Sub-pathway: malonyl-CoA from acetyl-CoA
Step 1 of 1: Acetyl-coenzyme A carboxylase carboxyl transferase subunit alpha, gene accA (ECA1047), UniProt Q6D8C7, EC 2.1.3.15
  N(6)-carboxybiotinyl-L-lysyl-[protein] + acetyl-CoA = N(6)-biotinyl-L-lysyl-[protein] + malonyl-CoA [RHEA:54728]
  Location: Cytoplasm
  Evidence for the pathway: by sequence model
Step 1 of 1: Acetyl-coenzyme A carboxylase carboxyl transferase subunit beta, gene accD (ECA3056), UniProt Q6D2N9, EC 2.1.3.15
  N(6)-carboxybiotinyl-L-lysyl-[protein] + acetyl-CoA = N(6)-biotinyl-L-lysyl-[protein] + malonyl-CoA [RHEA:54728]
  Cofactors: Zn(2+)
  Location: Cytoplasm
  Evidence for the pathway: by sequence model

Pathway: malonyl-CoA biosynthesis (lipid metabolism) in Pectobacterium atrosepticum (strain SCRI 1043 / ATCC BAA-672) (Erwinia carotovora subsp. atroseptica).
